Data on one enzyme class from the literature (BRENDA)
Reaction: 4,4' diaponeurosporenoate + UDP-alpha-D-glucose = beta-D-glucosyl 4,4'-diaponeurosporenoate + UDP

Substrates and products:
- 4,4'-diaponeurosporenoate + UDP-alpha-D-glucose -> glucosyl 4,4'-diaponeurosporenoate + UDP (enzyme esterifies glucose at the C1'' position with the carboxyl group of 4,4'-diaponeurosporenic acid to yield glucosyl 4,4'-diaponeurosporenoate); Staphylococcus aureus, Staphylococcus aureus ATCC 25904 [Pelz 2005]

Function:
- physiological function (biosynthesis of triterpenoid carotenoids. The first C30 intermediate, 4,4'-diapophytoene, is converted via 4,4'-diapophytofluene, 4,4'-diapo-zeta-carotene, 4,4'-diaponeurosporene, 4,4'-diaponeurosporenal, 4,4'-diaponeurosporenoate, and glucosyl-diaponeurosporenoate to the major pigment staphyloxanthin); Staphylococcus aureus [Marshall 1981]
- physiological function (expression of staphyloxanthin pathway genes crtP, crtQ, crtM and crtN in Staphylococcus carnosus results in synthesis of glucosyl 4,4'-diaponeurosporenoate as a major product, with minor amounts of 4,4'-diaponeurosporenoate); Staphylococcus aureus [Pelz 2005]

Subunits:
- x * 42500, calculated; Staphylococcus aureus [Pelz 2005]

Molecular weight:
- 42500 Da (x * 42500, calculated); Staphylococcus aureus [Pelz 2005]

Enzyme: EC 2.4.1.B54: 4,4'-diaponeurosporenoate glucosyltransferase.
Class: Transferases > Glycosyltransferases > Hexosyltransferases
Synonyms: CrtQ, NWMN_2463
BRENDA pathways: C30 carotenoid biosynthesis
Protein:
- Staphylococcus aureus [Marshall 1981]
- crtQ (Q53590) (member of the non-processive glycosyltransferase family); Staphylococcus aureus, Staphylococcus aureus ATCC 25904 [Pelz 2005]
Names used:
- CrtQ; Staphylococcus aureus [Pelz 2005]
- NWMN_2463 (locus name); Staphylococcus aureus [Pelz 2005]

References:
[Pelz 2005] Pelz, A.; Wieland, K.P.; Putzbach, K.; Hentschel, P.; Albert, K.; Götz, F. Structure and biosynthesis of staphyloxanthin from Staphylococcus aureus (2005), J. Biol. Chem., 280, 32493-32498.
[Marshall 1981] Marshall, J.H.; Wilmoth, G.J. Proposed pathway of triterpenoid carotenoid biosynthesis in Staphylococcus aureus: evidence from a study of mutants (1981), J. Bacteriol., 147, 914-919.